Organism: Ligilactobacillus salivarius (strain UCC118) (Lactobacillus salivarius)

Sub-pathway: AMP from IMP
Step 1 of 2: Adenylosuccinate synthetase, gene purA (LSL_1724), UniProt Q1WRH2, EC 6.3.4.4
  IMP + L-aspartate + GTP = N(6)-(1,2-dicarboxyethyl)-AMP + GDP + phosphate + 2 H(+) [RHEA:15753]
  Cofactors: Mg(2+)
  Location: Cytoplasm
  Function: Plays an important role in the de novo pathway of purine nucleotide biosynthesis. Catalyzes the first committed step in the biosynthesis of AMP from IMP.
  Evidence for the pathway: by sequence model

Pathway: AMP biosynthesis via de novo pathway (purine metabolism) in Ligilactobacillus salivarius (strain UCC118) (Lactobacillus salivarius).
